Reaction: H2O + 1-Phosphatidyl-1D-myo-inositol 3,4-bisphosphate <-> Phosphate + 1-Phosphatidyl-1D-myo-inositol 3-phosphate (SABIO-RK)